Class: nuclear hormone receptor

Ligands:
- Approved drug: diethylstilbestrol (antagonist; pIC50 4.8-5.3; mouse; PMID 11297507)
- biochanin A (agonist; human; PMID 14638870)
- daidzein (agonist; human; PMID 14638870)
- genistein (agonist; human; PMID 14638870)
- XCT790 (antagonist; pIC50 6.1-6.5; human; PMID 15184675)
- chlordane (antagonist; mouse; PMID 10493499)
- compound 1a [PMID: 17556356] (antagonist, inverse agonist; pIC50 6.7; human; PMID 17556356)
- toxaphene (antagonist; mouse; PMID 10493499)

Target: Estrogen-related receptor-α
Family: 3B. Estrogen-related receptors
Genes: human ESRRA; mouse Esrra; rat Esrra